Pathway figure: Working model for the acute hypotensive effect of SCFA delivery on BP
Paper: Regulation of Vascular and Renal Function by Metabolite Receptors. János Peti-Peterdi, et al. Annu Rev Physiol. ;78:391-414. PMC4816438, F6

Caption: Working model for the acute hypotensive effect of SCFA delivery on BP. Gpr41 acts to decrease BP in response to SCFAs, whereas Olfr78 acts in opposition to increase BP. In WT animals, the hypotensive response of Gpr41 prevails. When Olfr78 is genetically deleted, the hypotensive response is further accentuated, as the brake on the pathway has been removed. However, when Gpr41 is genetically deleted, the hypotensive response is absent, and instead a slight hypertensive response (presumably mediated by Olfr78) remains. Abbreviations: BP, blood pressure; KO, knockout; SCFA, short-chain fatty acid; WT, wild type. Reprinted with permission from Pluznick ().
